# Fur regulon

Organism: Bacillus clausii KSM-K16
Source: RegPrecise 3
Regulator type: Transcription factor
Regulation mode: repressor
Size: 24 genes in 12 operons
Method: comparative genomics reconstruction; positions are relative to the first gene's start codon

Regulated operons:
Operon yxeB
  Site: GGTGATAATGATTTTCATT at -49 (score 5.8)
  yxeB (ABC3476): Fe3+-hydroxamate ABC transporter substrate-binding protein
Operon yumC
  Site: AATGAGAAAGGATTTCATT at -39 (score 4.9)
  yumC (ABC2925): Ferredoxin--NADP reductase 2
Operon ykuN
  Sites: ATTGAAAATGATTATCAAT at -63 (score 6.5); AATGATTATCAATATCATT at -57 (score 6)
  ykuN (ABC1100): Flavodoxin
Operon yfhC
  Site: AATGAAAATGAGAATCATT at -80 (score 5.6)
  yfhC (ABC0928): Putative nitroreductase family protein
Operon yclN-yclO-yclP-yclQ
  Sites: AGCGAGATTCTTTCTCATT at -129 (score 4.5); ATTGATAATGAGTATCATT at -68 (score 6.2)
  yclN (ABC2895): Iron compound ABC uptake transporter permease protein
  yclO (ABC2894): Iron compound ABC uptake transporter permease protein
  yclP (ABC2893): Iron compound ABC uptake transporter ATP-binding protein
  yclQ (ABC2892): Iron compound ABC uptake transporter substrate-binding protein
Operon btr
  Site: ATTGATAATGATTATCAAT at -37 (score 6.7)
  btr (ABC3488): Transcriptional regulator of Fe-bacillibactin uptake, AraC family
Operon fur
  Site: AATGATATTCATTTGCAGA at -102 (score 4.9)
  fur (ABC1780): Transcriptional regulator for iron transport and metabolism, Fur family
Operon fhuB-fhuG-fhuC
  Site: TATGATAATGATTATCAAT at -64 (score 6.4)
  fhuB (ABC1082): Ferrichrome transport system permease protein FhuB (TC 3.A.1.14.3)
  fhuG (ABC1083): Ferrichrome transport system permease protein FhuG
  fhuC (ABC1084): Ferrichrome transport ATP-binding protein FhuC (TC 3.A.1.14.3)
Operon feuA-feuB-feuC-besA
  Site: AGTGATAATCGTTCTCATT at -49 (score 5.8)
  feuA (ABC3487): Fe3+-bacillibactin ABC transporter substrate-binding protein
  feuB (ABC3486): Fe3+-bacillibactin ABC transporter permease
  feuC (ABC3485): Fe3+-bacillibactin ABC transporter permease
  besA (ABC3484): Trilactone hydrolase [bacillibactin] siderophore
Operon rhbC-rhbC-ABC1949-ABC1950-ABC1951
  Site: ATTGAGAATAAATCTCATT at -42 (score 5.5)
  rhbC (ABC1947): Rhizobactin siderophore biosynthesis protein
  rhbC (ABC1948): Siderophore biosynthesis protein
  ABC1949: AMP-(fatty)acid ligases
  ABC1950: Acyl carrier protein
  ABC1951: Hypothetical protein
Operon ycgT
  Sites: AGTGAGAATGATTTTCATT at -29 (score 6); AATGATTTTCATTATCCTA at -23 (score 5)
  ycgT (ABC0094): Thioredoxin reductase (EC 1.8.1.9)
Operon yetG
  Site: AATGAGAATCGTTATCAAT at -52 (score 6)
  yetG (ABC1946): Putative monooxygenase

Biological process: Iron homeostasis
Effector: Iron ion, (Fe2+)
Regulator family: FUR
Regulator locus tag: ABC1780
Regulog: Fur - Bacillales
